iLJ478: Cysteine Metabolism
Organism: Thermotoga maritima MSB8
6 reactions and 6 genes.

1. 3-Mercaptolactate:NAD+ oxidoreductase irreversible (MCLORi), EC 1.1.1.27
   H+ + Mercaptopyruvate + NADH => 3-Mercaptolactate + NAD+  (cytosol)
   Genes: TM1867
   MetaNetX MNXR101419

2. Serine O-acetyltransferase (SERAT), EC 2.3.1.30
   Acetyl-CoA + L-Serine <=> O-Acetyl-L-serine + CoA  (cytosol)
   Genes: TM0666
   Rhea 24560, 24563; KEGG R00586; MetaNetX MNXR104275

3. Cysteine synthase (CYSS), EC 2.5.1.47, 2.5.1.65
   O-Acetyl-L-serine + Hydrogen sulfide => Acetate + L-Cysteine + H+  (cytosol)
   Genes: TM0665 or TM0882
   Rhea 14829, 14831; KEGG R00897; MetaNetX MNXR97007

4. Cysteine transaminase (CYSTA), EC 2.6.1.3, 2.6.1.1
   L-Glutamate + Mercaptopyruvate => 2-Oxoglutarate + L-Cysteine  (cytosol)
   Genes: TM1698 or TM1255
   Rhea 17444, 17442; KEGG R00896, R00895; MetaNetX MNXR96990

5. 3-sulfino-alanine transaminase (irreversible) (3SALATAi), EC 2.6.1.1
   3-Sulfino-L-alanine + 2-Oxoglutarate + H+ => 3-Sulfinopyruvate + L-Glutamate  (cytosol)
   Genes: TM1698 or TM1255
   MetaNetX MNXR94980

6. L-Cysteate:2-oxoglutarate aminotransferase (LCYSTAT), EC 2.6.1.1
   L-Cysteate + 2-Oxoglutarate <=> 3-Sulfopyruvate + L-Glutamate  (cytosol)
   Genes: TM1698 or TM1255
   KEGG R02433; MetaNetX MNXR95161

Genes: TM0665, TM0882, TM1867, TM1698, TM1255, TM0666